A compound

[Properties]
* Formula: C14H27N6O4R(C2H2NOR)n

[Reactions]
* L-Leucyl-tRNA + L-Arginyl-protein <=> tRNA(Leu) + this compound (R11444, EC 2.3.2.6)

Name of this compound: L-Leucyl-L-arginyl-protein
KEGG compound C21386
Also called: N-Terminal L-leucyl-L-arginyl-[protein]

[Comment]
* Generic compound in reaction hierarchy

[Cross-references]
* PubChem: 328082929
